L,L-cystathionine + H2O = L-homocysteine + pyruvate + NH4(+)
Rhea reaction RHEA:13965

Left side:
- L,L-cystathionine [L-cystathionine dizwitterion]: CHEBI:58161; formula C7H14N2O4S, charge 0; SMILES [NH3+][C@@H](CCSC[C@H]([NH3+])C(=O)[O-])C(=O)[O-]
- H2O [water]: CHEBI:15377; formula H2O, charge 0; SMILES O
Right side:
- L-homocysteine [L-homocysteine zwitterion]: CHEBI:58199; formula C4H9NO2S, charge 0; SMILES [NH3+][C@@H](CCS)C(=O)[O-]
- pyruvate: CHEBI:15361; formula C3H3O3, charge -1; SMILES CC(=O)C(=O)[O-]
- NH4(+) [ammonium]: CHEBI:28938; formula H4N, charge 1; SMILES [NH4+]
Reaction SMILES (left to right): [NH3+][C@@H](CCSC[C@H]([NH3+])C(=O)[O-])C(=O)[O-].[H]O[H]>>[NH3+][C@@H](CCS)C(=O)[O-].CC(=O)C(=O)[O-].[H][N+]([H])([H])[H]
Status: approved, chemically balanced.
Gene Ontology function: GO:0047804 cysteine-S-conjugate beta-lyase activity
Cross-references: EcoCyc CYSTATHIONINE-BETA-LYASE-RXN; MetaCyc CYSTATHIONINE-BETA-LYASE-RXN; KEGG R01286
Comment: Multi-step reaction: RHEA:43020 + RHEA:40667 + RHEA:40671
Specific form of: an S-substituted L-cysteine + H2O = a thiol + pyruvate + NH4(+) (RHEA:18121)

Enzymes curated in Swiss-Prot (30 proteins, 26 organisms):
- Arabidopsis thaliana (Mouse-ear cress): At3g57050, Cystathionine beta-lyase, chloroplastic (P53780; physiological direction left-to-right; experimental; PMID:11402193, PMID:8541513)
- Bacillus subtilis (strain 168): metC, Cystathionine beta-lyase MetC (O31632; experimental; PMID:11832514); patB, Cystathionine beta-lyase PatB (Q08432; experimental; PMID:15760717)
- Corynebacterium glutamicum (Brevibacterium saccharolyticum): metC, Cystathionine beta-lyase (Q93QC6; experimental; PMID:11355704)
- Corynebacterium striatum: metC, Cysteine-S-conjugate beta-lyase (Q64HC5; physiological direction left-to-right; experimental; PMID:17191898)
- Escherichia coli (strain K12): metC, Cystathionine beta-lyase MetC (P06721; experimental; PMID:7049234); malY, Protein MalY (P23256; experimental; PMID:7665481)
- Mimosa pudica (Sensitive plant): CBL, Cystathionine beta-lyase, chloroplastic (A0A0M3VI47; physiological direction left-to-right; experimental; PMID:31368041); Mimosinase, chloroplastic (U6BYK3; physiological direction left-to-right; experimental; PMID:31368041)
- Neurospora crassa (strain ATCC 24698 / 74-OR23-1A / CBS 708.71 / DSM 1257 / FGSC 987): met-2, Cystathionine beta-lyase (Q1K8G0; experimental; PMID:14209950)
- Staphylococcus haemolyticus (strain JCSC1435): metC, Cystathionine beta-lyase MetC (Q4L332; experimental; PMID:19035565)
- Thermotoga maritima (strain ATCC 43589 / DSM 3109 / JCM 10099 / NBRC 100826 / MSB8): aar, L-alanine/L-glutamate racemase (Q9X0Z7; experimental; PMID:28640457)
- Thermus thermophilus (strain ATCC 27634 / DSM 579 / HB8): TTHA1620, Cystathionine beta-lyase (Q5SHW0; experimental; PMID:15893507)
- Wolbachia pipientis wMel: aar, L-alanine/L-glutamate racemase (Q73GL9; experimental; PMID:28640457)
- Bordetella avium: metC, Cystathionine beta-lyase (Q07703; by similarity)
- Coxiella burnetii (strain RSA 493 / Nine Mile phase I): metC, Cystathionine beta-lyase (Q83A83; by similarity)
- Haemophilus influenzae (strain ATCC 51907 / DSM 11121 / KW20 / Rd): metC, Cystathionine beta-lyase (P44527; by similarity)
- Lactococcus lactis subsp. cremoris (Streptococcus cremoris): metC, Cystathionine beta-lyase (P0C2T9)
- Lactococcus lactis subsp. cremoris (strain MG1363): metC, Cystathionine beta-lyase (A2RM21)
- Lactococcus lactis subsp. lactis (strain IL1403) (Streptococcus lactis): metC, Cystathionine beta-lyase (P0A4K2)
- Mycobacterium bovis (strain ATCC BAA-935 / AF2122/97): BQ2027_MB2316, Putative cystathionine beta-lyase (P63503)
- Mycobacterium leprae (strain TN): ML1794, Putative cystathionine beta-lyase (Q9CBM9)
- Mycobacterium tuberculosis (strain ATCC 25618 / H37Rv): Rv2294, Putative cystathionine beta-lyase (P9WQ83)
- Mycobacterium tuberculosis (strain CDC 1551 / Oshkosh): MT2351, Putative cystathionine beta-lyase (P9WQ82)
- Papiliotrema laurentii (Cryptococcus laurentii): Cystathionine beta lyase (P85217; by similarity)
- Rhizobium johnstonii (strain DSM 114642 / LMG 32736 / 3841) (Rhizobium leguminosarum bv. viciae): metC, Putative cystathionine beta-lyase (Q52811; by similarity)
- Saccharomyces cerevisiae (strain ATCC 204508 / S288c) (Baker's yeast): IRC7, Putative cystathionine beta-lyase (P43623); STR3, Cystathionine beta-lyase (P53101)
- Salmonella typhimurium (strain LT2 / SGSC1412 / ATCC 700720): metC, Cystathionine beta-lyase (P18949; by similarity)
- Schizosaccharomyces pombe (strain 972 / ATCC 24843) (Fission yeast): cbl1, Cystathionine beta-lyase (O94350; by similarity)

Literature: PMID:11832514, PMID:7665481, PMID:14209950, PMID:7049234, PMID:19035565, PMID:39644606, PMID:28640457, PMID:17191898
